Pathway figure: Pyroptosis in breast cancer
Paper: Distinct mechanisms of cell in breast cancer and their clinical implication. Aodi Li, et al. Cell Biol Toxicol. 2025 Dec 9;42(1). PMC12790538, F5
Text mining of the figure suggests these Homo sapiens genes: MEG3, NLRP3, STAT3, GSDMD

Caption: Mechanisms of pyroptosis in breast cancer. This diagram illustrates canonical and non-canonical signaling cascades that activate pyroptosis in breast cancer. The NLRP3 inflammasome, assembled with ASC and procaspase-1 and regulated by MEG3, cleaves and activates caspase-1, while caspase-4/5/11 provide non-canonical input. Activated caspases cleave gasdermin D (GSDMD), releasing its N-terminal fragment that forms membrane pores to execute pyroptosis. In parallel, mitochondrial ROS accumulation and cytochrome c release, regulated by STAT3, Bak, and BCL-2, activate caspase-9 and caspase-8, leading to caspase-3 activation and subsequent GSDMD cleavage. Together, these pathways highlight pyroptosis as an immunogenic cell death modality with potential therapeutic relevance in TNBC
